EC 4.2.2.14: glucuronan lyase

Reaction catalysed:
- Eliminative cleavage of (1->4)-beta-D-glucuronans to give oligosaccharides with 4-deoxy-beta-D-gluc-4-enuronosyl groups at their non-reducing ends. Complete degradation of glucuronans results in the formation of tetrasaccharides
Class: Lyases (EC 4.-.-.-) > Carbon-oxygen lyases (EC 4.2.-.-) > Acting on polysaccharides (EC 4.2.2.-)

Swiss-Prot proteins (1 in 1 organisms):
- Stenotrophomonas maltophilia (strain K279a): Smlt1473 (B2FHL8)
